MNXR137720: delta-aminovalerate aminotransferase

Reaction: delta-aminovalerate + 2-oxoglutarate = 5-oxopentanoate + L-glutamate
Not balanced or not checked.
Compounds:
- delta-aminovalerate (MNXM11327; seedM:cpd17076)
- 2-oxoglutarate (MNXM1368744; chebi:16810), C5H4O5, charge -2, SMILES O=C([O-])CCC(=O)C(=O)[O-]
- 5-oxopentanoate (MNXM1410; chebi:16120), C5H7O3, charge -1, SMILES O=CCCCC(=O)[O-]
- L-glutamate (MNXM741173; chebi:29985), C5H8NO4, charge -1, SMILES [NH3+][C@@H](CCC(=O)[O-])C(=O)[O-]

The same reaction in each source database:
- ModelSEED rxn13789 (delta-aminovalerate aminotransferase; 25DOPs): 2-Oxoglutarate + delta-aminovalerate = L-Glutamate + 2 H+ + 5-Oxopentanoate
